microRNA: hsa-miR-24-3p
Species: Mus musculus
Database: miRTarBase
Content: experimentally tested microRNA to target interactions; genes are those of the organism named

Repressed targets with strong evidence (1):
- Furin (furin, paired basic amino acid cleaving enzyme): qRT-PCR, Western blot (site CCUUGCCAGGGCCUCUGAGCCC); PMID 22260784

Weak evidence from HITS-CLIP聽, PMID 24038734 (1):
Mapk8ip2
